The Calcium-dependent Chloride Channel (Ca-ClC) Family (TC 1.A.17) (part 3 of 3)

Transporter Classification Database family. Class 1: Channels/Pores; subclass 1.A: α-Type Channels. Superfamily: Anoctamin Superfamily. 114 transport systems.

1.A.17.4.13  Tmc1/Tmc2a or Tmc2b/protocadherin 15a (Pcdh15a). The complex is part of a mechanotransduction system (Maeda et al. 2014). Its trafficing to the plasma membrane depends on the transmembrane O-methyltransferase (TOMT/LRTOMT; 259 aas, 1 N-terminal TMS) (Erickson et al. 2017). Water motion is dependent on this complex (Chou et al. 2017). The role of another protein, Tmie (see TC# 8.A.115), in sensory hair cells is to target and stabilize the Tmc channel subunits to the stereocilia, the site of mechano-electrical transduction (Pacentine and Nicolson 2019). Tmc proteins 1, 2a and 2b are essential for zebrafish hearing although Tmc1 is not, probably because they can (at least partially) substitute for each other (Chen et al. 2020). There are two distinct cell types in inner ear hairs, an upper layer of teardrop shaped cells that rely on Tmc2a, and a lower layer of gourd shaped cells that rely on Tmc1/2b (Smith et al. 2020). Tmc reliance in the ear is dependent on the organ, subtype of hair cell, position within the ear, and axis of best sensitivity (Zhu et al. 2020).
  Example: Tmc1/Tmc2/Pcdh15 complex of Danio rerio (Zebrafish) (Brachydanio rerio) [Animals]
  Proteins: tmc2b (F1QZE9) - Transmembrane channel-like protein 2-B - Danio rerio (Zebrafish) (Brachydanio rerio) - 10 TMS; pcdh15a (Q5ICW6) - Protocadherin 15a - Danio rerio (Zebrafish) - 1 TMS; tmc2a (E7FFT2) - Transmembrane channel-like protein 2-A - Danio rerio (Zebrafish) (Brachydanio rerio) - 10 TMS; tmc1 (F1QFU0) - Transmembrane channel-like protein 1 - Danio rerio (Zebrafish) (Brachydanio rerio) - 10 TMS

1.A.17.4.14  Tmc4 (MBOAT7) of 712 aas and 10 TMSs (Mancina et al. 2016). It is a calcium-dependent chloride channel that may play a role in nonalcoholic fatty liver disease (NAFLD) (Sookoian et al. 2018) but is not associated with a risk of hepatocellular carcinoma or persistent hepatitis B infection (Wang et al. 2021). Ibuprofen only minimally inhibits the taste response of the ENaC to NaCl, but it significantly inhibits the TMC4 response to NaCl with an IC50 at 1.45 mM. Thus, ibuprofen interferes with detection of salty taste via inhibition of TMC4 (Kasahara et al. 2021). This agrees with the fact that TMC4 is a chloride channel involved in high-concentration salt taste sensation (Kasahara et al. 2021). TMC4 is involved in pH and temperature-dependent modulation of salty taste (Kasahara et al. 2021). Salt-enhancing peptides were identified based on the allosteric sites in TMC4 (Shen et al. 2022). Mechanisms of salt taste reception and the properties of TMC4 as a salt taste-related molecule have been reviewed (Kasahara et al. 2022). Genetic polymorphisms in TMC4 predispose organisms to a higher risk of liver diseases (Rivera-Iñiguez et al. 2022). Umami peptides bind to the TMC4 receptor to enhance saltiness (Xie et al. 2023). Salt-enhancing peptides can effectively reduce sodium consumption from Largemouth bass myosin through virtual hydrolysis, molecular simulation, and sensory evaluation (Bu et al. 2024). Human TMC4 was constructed using Alphafold2. DAF, QIF, RPAL, and IPVM significantly enhanced the saltiness perception, and QIF exhibited the most pronounced effect in enhancing saltiness (P < 0.05). The residues Ala258, Ser546, Ser603, Phe259, Cys265, Glu539, Lys278 and Ser585 were identified as key binding sites (Bu et al. 2024). The saltiness enhancement taste peptides from Jinhua ham and its molecular mechanism of interaction with ENaC/TMC4 receptors has been studied (Ji et al. 2025).
  Example: TMC4 of Homo sapiens
  Substrates: calcium ion, cation
  Protein: TMC4 (Q7Z404) - Voltage-gated chloride channel TMC4 - Homo sapiens (Human) - 10 TMS - Membrane / Multi-pass membrane protein

1.A.17.4.15  The mechanoelectric-transduction (MT or MET) complex in auditory hair cells converts the mechanical stimulation of sound waves into neural signals. Tmc1 is of 760 aas and 10 TMSs and is 96% identical to mouse TMC1 (TC# 1.A.17.4.6). Novel TMC1 structural and splice variants are associated with congenital nonsyndromic deafness (Meyer et al. 2005). Variants responsible for hereditary hearing loss have been identified (Wang et al. 2018). There are varying numbers of channels per MET complex, each requiring multiple TMC1 molecules, and together operating in a coordinated, cooperative manner (Beurg et al. 2018). Ballesteros et al. 2018 generated a model of TMC1 based on X-ray and cryo-EM structures of TMEM16 proteins, revealing the presence of a large cavity near the protein-lipid interface that harbors the Beethoven mutation, suggesting that it functions as a permeation pathway. Hair cells are permeable to 3 kDa dextrans, and dextran permeation requires TMC1/2 proteins and functional MET channels (Ballesteros et al. 2018). TMC1 is a pore-forming component of MET channels in auditory and vestibular hair cells (Pan et al. 2018). KCNQ1 rescues TMC1 plasma membrane expression but not mechanosensitive channel activity (Harkcom et al. 2019). A Tmc1 mutation reduces calcium permeability and expression of MET channels in cochlear hair cells (Beurg et al. 2019). Deafness mutation D572N of TMC1 destabilizes TMC1 expression by disrupting LHFPL5 binding (Yu et al. 2020). Homozygous variants in the TMC1 and CDH23 (3354 aas and at least two TMSs, one N-terminal and one near the C-terminus; Q9H251) genes cause autosomal recessive nonsyndromic hearing loss (Zardadi et al. 2020). TMC1 forms a complex with protocadherin 15 (PCDH15, TC# 1.A.82.1.1), lipoma HMGIC fusion partner-like 5 (LHFPL5, TC# 1.A.82.1.1), and transmembrane inner ear protein (TMIE, TC# 8.A.116.1.2). Splicing isoforms of TMC1, LHFPL5, and TMIE have been identified (Zhou et al. 2021). There are four alternative splicing events for the genes encoding these three proteins. The alternative splicing of TMC1 and LHFPL5 is cochlear-specific and occurs in both neonatal and adult (mouse) cochleae (Zhou et al. 2021). Tmc1 deafness mutations impact mechanotransduction in auditory hair cells (Beurg et al. 2021). A TMC1 synonymous substitution is a variant disrupting splicing regulatory elements associated with recessive hearing loss (Vaché et al. 2021). The roles of solute carriers in auditory function have been reviewed (Qian et al. 2022). Autosomal recessive and dominant non-syndromic hearing loss can be due to pathogenic TMC1 variants (Kraatari-Tiri et al. 2022). Mechanical gating of the auditory transduction channel TMC1 involves the fourth and sixth TMSs (Akyuz et al. 2022). Regulation of membrane homeostasis by TMC1 mechanoelectrical transduction channels is essential for hearing (Ballesteros and Swartz 2022). The conductance and organization of the TMC1-containing mechanotransducer channel complex in auditory hair cells has been examined, and it was concluded that each PCDH15 (see 1.A.17.4.13 and 1.A.82.1.1) and LHFPL5 (see 1.A.17.4.15 and 1.A.82.1.1) monomer may contact two channels, irrespective of location (Fettiplace et al. 2022). In addition to mutations in the TMC1 gene, those in MYO3A, PEX6, and KCNQ1 genes can contribute to hearing loss (Elbagoury et al. 2025).
  Example: TMC1 of Homo sapiens [.]
  Protein: TMC1 (Q8TDI8) - Transmembrane channel-like protein 1 - Homo sapiens (Human) - 10 TMS - Cell membrane / Multi-pass membrane protein

1.A.17.4.16  Transmembrane Channel-Like Protein 5, TMC5, of 1006 aas and 11 putative TMSs. It promotes prostate cancer cell proliferation through cell cycle regulation and could be a target for treatment (Zhang et al. 2019). Up-regulated TMC5 indicates advanced tumor stage in pancreatic adenocarcinoma (PAAD) patients, and its role in promoting PAAD development may be regulated by STAT3 (Gan et al. 2023).
  Example: TMC5 of Homo sapiens
  Protein: TMC5 (Q6UXY8) - Transmembrane channel-like protein 5 - Homo sapiens (Human) - 11 TMS - Membrane / Multi-pass membrane protein

1.A.17.4.17  Transmembrane channel-like protein 1 of 878 aas and ~ 11 TMSs (Erives and Fritzsch 2019). Mechanosensory transduction (MT) in specialized hair cells of the inner ear may be mediated by TMC1 as the pore component. Other components of the MT complex include protocadherin 15, cadherin 23, lipoma HMGIC fusion partner-like 5, transmembrane inner ear, calcium and integrin-binding family member 2, and ankyrins (Zheng and Holt 2020).
  Example: TMC1 of Amphimedon queenslandica
  Substrates: inorganic ion
  Protein: XP_019849899.1 - PREDICTED: transmembrane channel-like protein 1 - Amphimedon queenslandica - 12 TMS

1.A.17.4.18  Transmembrane channel-like (TMC7) protein, of 723 aas and 11 TMSs. It probably transports Ca2+, and other cations. It is important for oral tongue squamous cell carcinoma (OTSCC), with rapid local invasion and metastasis. The long noncoding (lnc) RNA MIR4713HG is markedly upregulated in OTSCC. Upregulation of MIR4713HG promotes cell proliferation and metastasis (Jia et al. 2021). Micro RNA let7c5p physically binds MIR4713HG, and knockdown of let7c5p counteracts the effect of MIR4713HG on OTSCC. let7c5p exerted this role by affecting the expression level of TMC7 (Jia et al. 2021). TMC7 also affects other types (rectal and panrecatic) of cancer (Watanabe et al. 2014; Cheng et al. 2019), and may be associated with psychosis proneness (Ortega-Alonso et al. 2017). TMC7 deficiency causes acrosome biogenesis defects and male infertility in mice (Wang et al. 2024). TMC7, a non-mechanosensitive TMC, inhibits Piezo2-dependent mechanosensation (West and Schneider 2024). TMC7 functions as a suppressor of Piezo2 in primary sensory neurons blunting peripheral mechanotransduction (Zhang et al. 2024).
  Example: TMC7 of Homo sapiens
  Substrates: calcium(2+), sodium(1+), potassium(1+)
  Protein: AAH36205.1 - Transmembrane channel-like 7 - Homo sapiens - 11 TMS

1.A.17.4.19  TMC-1 of 1285 aas and 9 TMSs in a 2 + 3 + 4 TMS arrangement. Mutants show strong defects in the avoidance of NaCl concentrations above 100 mM (Chatzigeorgiou et al. 2013). Tmc-1 is a sodium-sensitive channel required for salt chemosensation in C. elegans (Chatzigeorgiou et al. 2013).
  Example: TMC-1 of Caenorhabditis elegans
  Substrates: sodium(1+)
  Protein: tmc-2 (Q11069) - Transmembrane channel-like protein 2 - Caenorhabditis elegans - 10 TMS - Membrane / Multi-pass membrane protein

Subfamily 1.A.17.5: The Calcium-permeable Stress-gated Cation Channel (CSC) Family

1.A.17.5.1  Uncharacterized protein, DUF221, of 703 aas
  Example: UP of Zea mays [Plants]
  Protein: LOC100382010 (C0P3K9) - Uncharacterized protein - Zea mays (Maize) - 9 TMS

1.A.17.5.2  Uncharacterized protein of 816 aas containe a DUF221 domain
  Example: UP of Danio rerio [Animals]
  Protein: F1QQF4 - Uncharacterized protein - Danio rerio (Zebrafish) - 11 TMS

1.A.17.5.3  Transmembrane protein 63B of 832 aas and about 10 TMSs with a DUF221 domain. It acts as an osmosensitive calcium-permeable cation channel, and is a mechanosensitive ion channel that converts mechanical stimuli into a flow of ions. It is a stretch-activated ion channel that associates with developmental and epileptic encephalopathies as well as progressive neurodegeneration (Vetro et al. 2023).
  Example: TMEM63B of Homo sapiens [Animals]
  Substrates: calcium(2+), sodium(1+), potassium(1+)
  Protein: TMEM63B (Q5T3F8) - Mechanosensitive cation channel TMEM63B - Homo sapiens (Human) - 9 TMS - Membrane / Multi-pass membrane protein

1.A.17.5.4  Uncharacterized transmembrane protein 63B of 832 aas with a DUF221 domain.
  Example: UP of Acanthamoeba castellanii [Amoebozoa]
  Protein: ACA1_061830 (L8GZA7) - Uncharacterized protein - Acanthamoeba castellanii str. Neff - 11 TMS

1.A.17.5.5  Uncharacterized protein of 853 aas with a DUF221 domain.
  Example: UP of Botryotinia fuckeliana [Fungi]
  Protein: G2Y513 - Similar to DUF221 domain protein - Botryotinia fuckeliana (strain T4) (Noble rot fungus) - 11 TMS

1.A.17.5.6  Phosphate metabolism protein 7, Phm7, of 991 aas and 11 TMSs in a 3 + 4 + 2 + 2 TMS arrangement. It may act as an osmosensitive calcium-permeable cation channel. PHM6 and PHM7 genes are essential for phosphate surplus in the cells of Saccharomyces cerevisiae (Kulakovskaya et al. 2023). PHM6 is not homologous to PHM7 and is a small protein of 104 aas and 1 C-terminal TMS.
  Example: Phm7 of Saccharomyces cerevisiae [Yeast]
  Substrates: phosphate(3-)
  Protein: PHM7 (Q12252) - Phosphate metabolism protein 7 - Saccharomyces cerevisiae (strain ATCC 204508 / S288c) (Baker's yeast) - 11 TMS - Cell membrane / Multi-pass membrane protein

1.A.17.5.7  Sporulation-specific protein 75, Spo75
  Example: Spo75 of Saccharomyce cerevisiae [Yeast]
  Protein: SPO75 (Q07798) - Sporulation-specific protein 75 - Saccharomyces cerevisiae (strain ATCC 204508 / S288c) (Baker's yeast) - 12 TMS - Membrane / Multi-pass membrane protein

1.A.17.5.8  RSN-1-like protein of 957 aas
  Example: RSN-1-like protein of Saccharomyces kudriavzevii [Yeast]
  Protein: J5PL79 - RSN1-like protein - Saccharomyces kudriavzevii (strain ATCC MYA-4449 / AS 2.2408 / CBS 8840 / NBRC 1802 / NCYC 2889) - 10 TMS

1.A.17.5.9  Early response to dehydrate stress protein, ERD4 of 785 aas. The orthologous channel protein in Dionaea muscipula may play a role in touch-induced hair calcium-electrical signals that excite the Venus flytrap (Scherzer et al. 2022).
  Example: ERD4 of Arabidopsis thaliana [Plants]
  Protein: OSCA1.7 (Q9SY14) - Hyperosmolality-gated Ca2+ permeable channel 1.7 - Arabidopsis thaliana (Mouse-ear cress) - 10 TMS

1.A.17.5.10  The non-rectifying, plasma membrane, calcium-permeable, stress-gated, cation channel 1 (CSC1) of 771 aas (Hou et al. 2014). Activated by hyperosmotic shock. Permeable to Ca2+, K+ and Na+. Inactivation or closure is Ca2+-dependent. The N-terminal region contains 3 TMSs, the first of which may be a cleavable signal peptide., and the C-terminal region contains 6 TMSs corresponding to the DUF221 domain. Arabidopsis contains at least 15 CSCs ((Hou et al. 2014). Some plant homologues are transcriptionally upregulated in response to vaious abiotic and biotic stresses involving mechanical perturbation (Kiyosue et al. 1994).
  Example: CSC1 of Arabidopsis thaliana [Plants]
  Substrates: calcium(2+), sodium(1+), potassium(1+)
  Protein: OSCA1.2 (Q5XEZ5) - Hyperosmolality-gated Ca2+ permeable channel 1.2 - Arabidopsis thaliana (Mouse-ear cress) - 10 TMS - Membrane / Multi-pass membrane protein
  Structures: 6IJZ, 6MGV, 6MGW

1.A.17.5.11  Osmotically-gated calcium conductance channel of 782 aas. CSC1 (Hou et al. 2014). Activated under hyperosmotic conditions. There are four paralogues in S. cerevisiae
  Example: CSC1 of Saccharomyces cerevisiae [Fungi]
  Substrates: calcium(2+)
  Protein: CSC1 (Q06538) - Calcium permeable stress-gated cation channel 1 - Saccharomyces cerevisiae (strain ATCC 204508 / S288c) (Baker's yeast) - 11 TMS - Membrane / Multi-pass membrane protein

1.A.17.5.12  The osmosensitive calcium-permeable cation channel, CSC1 or Tmem63c, of 806 aas and ~10 TMSs. It is activated by hyperosmolarity and Ca2+ (Hou et al. 2014). Tmem63c is a potential pro-survival factor in angiotensin II-treated human podocytes (Eisenreich et al. 2020). It is regulated by microRNA-564 and transforming growth factor beta (TGFβ) in human renal cells, and is therefore a potential target for albuminuria development (Orphal et al. 2020). TMEM63C mutations cause mitochondrial morphology defects and underlie hereditary spastic paraplegia (Tábara et al. 2022). Mechanosensitivity in OSCA (plants) and TMEM63 (animals) channels is affected by oligomerization and suggest gating mechanisms that may be shared by OSCA/TMEM63, TMEM16, and TMC channels (all in TC family 1.A.17) (Zheng et al. 2023).
  Example: CSC1 of Homo sapiens [Animals]
  Substrates: calcium(2+)
  Protein: TMEM63C (Q9P1W3) - Osmosensitive cation channel TMEM63C - Homo sapiens (Human) - 10 TMS - Membrane / Multi-pass membrane protein

1.A.17.5.13  Uncharacterized protein of 901 aas
  Example: UP of Spironucleus salmonicida
  Protein: V6LB85 - Transmembrane domain-containing protein - Spironucleus salmonicida - 11 TMS

1.A.17.5.14  Uncharacterized protein of 1267 aas and 12 TMSs
  Example: UP of Dictyostelium discoideum (Slime mold)
  Protein: DDB_G0292478 (Q54D51) - Uncharacterized protein - Dictyostelium discoideum (Slime mold) - 13 TMS

1.A.17.5.15  Uncharacterized protein of 1548 aas and 12 TMSs.
  Example: UP of Thalassiosira pseudonana (Marine diatom) (Cyclotella nana)
  Protein: B8C2G2 - Uncharacterized protein - Thalassiosira pseudonana (Marine diatom) - 12 TMS

1.A.17.5.16  Uncharacterized protein of 1172 aas
  Example: UP of Phytomonas sp. isolate EM1
  Protein: W6KUT9 - Uncharacterized protein - Phytomonas sp. isolate EM1 - 9 TMS

1.A.17.5.17  Uncharacterized protein of 1258 aas and 11 TMSs.
  Example: UP of Agaricus bisporus (White button mushroom)
  Protein: K9HYV0 - Uncharacterized protein - Agaricus bisporus var. bisporus (strain H97 / ATCC MYA-4626 / FGSC 10389) (White button mushroom) - 11 TMS

1.A.17.5.18  Csc1 homologue of 866 aas and ~ 11 TMSs. Deletioin of this gene causes C. albicans to become senstive to cations and SDS, tolerant to antifungal agents and produce filamentation (Jiang and Yang 2018).
  Example: Csc1 homologue of Candida albicans
  Protein: XP_723491.2 - hypothetical protein CAALFM_C109430WA - Candida albicans SC5314 - 11 TMS

1.A.17.5.19  OSCA1.2 or TMEM63 of 772 aas and 11 TMSs. It is a dimer containing eleven TMSs per subunit, similar to other TMEM16 proteins. Jojoa Cruz et al. 2018 located the ion permeation pathway within each subunit by demonstrating that a conserved acidic residue is a determinant of channel conductance. Molecular dynamics simulations revealed membrane interactions, suggesting a role of lipids in gating. The high resolution structure of this hyperosmolality-gated calcium-permeable channel has been determined (Liu et al. 2018). It contains 11 TMSs and forms a homodimer. The pore-lining residues were clearly identified. Its cytosolic domain contains an RNA recognition motif and two unique long helices. The linker between these two helices forms an anchor in the lipid bilayer and may be essential to osmosensing. Genome-wide analyses of OSCA gene family members in Vigna radiata have revealed their involvement in the osmotic response (Yin et al. 2021). There are 42 OSCA channel proteins in Triticum aestivum, and their diverse roles during development and stress responses have been evaluated (Kaur et al. 2022). Its ion transport activity and structure have been examined (Kang and Lee 2024).
  Example: OSCA1.2 of Arabidopsis thaliana (Mouse-ear cress)
  Protein: OSCA1 (Q9XEA1) - Hyperosmolality-gated Ca2+ permeable channel 1.1 - Arabidopsis thaliana (Mouse-ear cress) - 10 TMS - Cell membrane / Multi-pass membrane protein
  Structures: 6JPF

1.A.17.5.20  Dimeric OSCA1.2 of 766 aas and 11 TMSs. The 3-D structure has been determined (K. Maity et al., PNAS, in press). This protein is 69% identical to the A. thaliana ortholog (TC# 1.A.17.5.10). It is a putative early stress-responsive osmolality-sensing ion channel protein. A model has been proposed by which it may mediate hyperosmolality-sensing and consequent gating of ion transport. It has a cytosolic domain structurally related to RNA recognition proteins that includes helical arms paralell to the plane of the membrane. They may sense lateral tension in the inner leaflet, caused by changes in turgor pressure, allowing gating of the channel via coupling of the two domains.
  Example: OSCA1.2 of Oryza sativa subsp. japonica (Rice)
  Protein: Q5TKG1 - Os05g0594700 protein - Oryza sativa subsp. japonica (Rice) - 10 TMS
  Structures: 6OCE

1.A.17.5.21  TMEM63A or CSC1-like protein of 807 aas and ~10 TMSs. Heterozygous variants in TMEM63A have been identified as the cause of infantile-onset transient hypomyelination. TMEM63A variants are thought to cause transient hypomyelination with favorable developmental progress, but identification of a novel TMEM63A variant showed that the TMEM63A-related clinical spectrum is broad and includes severe developmental delay with seizures (Fukumura et al. 2021). Knowledge has been reviewed about the activation mechanisms and biological functions of TMEM63 channels, and this review provides a concise reference for researchers interested in investigating more physiological and pathogenic roles of this family of proteins with ubiquitous expression in the body (Chen et al. 2023). The protein is a monomer with 11 TMSs (Wu et al. 2024). The mechanosensor that couples breathing to surfactant secretion in the llung is the transmembrane 63 (TMEM63) ion channel (Hook 2024). Single lysine mutations in TMS4 allow non-scrambling Transmembrane Channel/Scramblase (TCS) members to permeate phospholipids (Lowry et al. 2024). Thus, a key role of TMS4 is to control TCS ion and lipid permeation and offers novel insights into the evolution of the TCS superfamily, suggesting that, like TMEM16s, the OSCA/TMEM63 systems maintain a conserved potential to permeate ions and phospholipids. The structure of human TMEM63A in the presence of calcium has been solved by single particle cryo-EM, revealing a distinct monomeric architecture containing eleven transmembrane helices. It has structural similarity to the single subunit of the Arabidopsis thaliana OSCA proteins. Wu et al. 2024 located the ion permeation pathway within the monomeric configuration and observed a nonprotein density resembling lipid.
  Example: TMEM63A of Homo sapiens
  Protein: TMEM63A (O94886) - Mechanosensitive cation channel TMEM63A - Homo sapiens (Human) - 10 TMS - Lysosome membrane / Multi-pass membrane protein

1.A.17.5.22  Hyperosmolality-gated Ca2+ permeable channel 2.3, OSCA2.3, of 703 aas and 11 TMSs. The structure of mechanically activated ion channel OSCA2.3 revealed mobile elements in the transmembrane domain (Jojoa-Cruz et al. 2024).
  Example: OSCA2.3 of Arabidopsis thaliana (thale cress)
  Substrates: calcium(2+)
  Protein: AIU34623.1 - hyperosmolality-gated Ca2+ permeable channel 2.3 - Arabidopsis thaliana - 11 TMS

1.A.17.5.23  DUF221 domain-containing CSC1 protein (AN2880 gene) of 1033 aas and 11 TMSs. The calF7 mutation in Aspergillus nidulans causes hypersensitivity to the cell wall compromising agents Calcofluor White (CFW) and Congo Red. Hill et al. 2023 demonstrated that the calF7 mutation resides in gene AN2880, encoding a member of the OSCA/TMEM63 family of transmembrane glycoproteins. GFP-tagged wild type CalF localizes principally to the Spitzenkorper and the plasma membrane at growing tips and forming septa. However, both septation and hyphal morphology appear to be normal in calF7 and AN2880 deletion strains, indicating that any role played by CalF in normal hyphal growth and cytokinesis is dispensable (Hill et al. 2023).
  Example: CalF7 in AN2880 of Aspergillus nidulans
  Substrates: calcium(2+)
  Protein: XP_660484.1 - protein calF - Aspergillus nidulans FGSC A4 - 11 TMS

1.A.17.5.24  CSC1-like protein ERD4 of 724 aas and 11 or 10 TMSs in a 3 + 7 or 8 TMS arrangement. It acts as a hyperosmolarity-gated non-selective cation channel that permeates Ca2+ ions, and is a mechanosensitive ion channel that converts mechanical stimuli into a flow of ions (Zhang et al. 2018).
  Example: ERD4 of Arabidopsis thaliana (Mouse-ear cress)
  Substrates: calcium ion, inorganic cation
  Protein: OSCA3.1 (Q9C8G5) - Hyperosmolality-gated Ca2+ permeable channel 3.1 - Arabidopsis thaliana (Mouse-ear cress) - 10 TMS - Membrane / Multi-pass membrane protein

1.A.17.5.25  TMEM63 of 463 aas and possibly 8 TMSs in a 4 + 4 TMS arrangement.
  Example: TMEM63 of Lepeophtheirus salmonis
  Protein: CAB4054999.1 - TMEM63 - Lepeophtheirus salmonis - 6 TMS

1.A.17.5.26  CSC1-like protein, putative of 1039 aas and possibly 9 or 10 TMSs in a 3 (N-terminal) + 6 or 7 TMSs (C-terminal).
  Example: CSC1 protein of Plasmodium falciparum
  Protein: XP_001350886.1 - CSC1-like protein, putative - Plasmodium falciparum 3D7 - 10 TMS

Subfamily 1.A.17.6: The Transmembrane Channel-like (TMC-L) Family

1.A.17.6.1  Uncharacterized protein of 878 aas and 7 putative TMSs.
  Example: UP of Oxytricha trifallax [Alveolata]
  Protein: J9I8L9 - Uncharacterized protein - Oxytricha trifallax - 7 TMS

1.A.17.6.2  TMC-like protein 8 of 890 aas and 8 TMSs
  Example: TMC homologue of Oxytricha trifallax [Alveolata]
  Protein: J9HU04 - Transmembrane channel-like protein 8 - Oxytricha trifallax - 8 TMS

1.A.17.6.3  Uncharacterized protein of 834 aas and 7 TMSs
  Example: UP of Oxytricha trifallax [Alveolata]
  Protein: J9IGQ1 - Uncharacterized protein - Oxytricha trifallax - 7 TMS

1.A.17.6.4  Uncharacterized protein of 912 aas and 10 TMSs
  Example: UP of Phytophthora parasitica (Potato buckeye rot agent) [Stramenopiles]
  Protein: W2FT93 - Uncharacterized protein - Phytophthora parasitica (Potato buckeye rot agent) - 10 TMS

1.A.17.6.5  Uncharacterized protein of 620 aas and 9 TMSs
  Example: UP of Ectocarpus siliculosus (Brown alga) [Stremenopiles]
  Protein: D7FPA8 - Putative uncharacterized protein - Ectocarpus siliculosus (Brown alga) - 9 TMS

1.A.17.6.6  Uncharacterized protein of 865 aas and 10 TMSs
  Example: UP of Guillardia theta [Cryptophyta]
  Protein: GUITHDRAFT_162455 (L1JIL2) - Uncharacterized protein - Guillardia theta CCMP2712 - 10 TMS

1.A.17.6.7  TMC protein of 890 aas and 10 TMSs
  Example: TMC protein of Tetrahymena thermophila [Alveolata]
  Protein: TTHERM_000290919 (W7X390) - Transmembrane protein, putative - Tetrahymena thermophila (strain SB210) - 10 TMS

1.A.17.6.8  Uncharacterized protein of 1057 aas and 10 TMSs.
  Example: UP of Tetrahymena thermophila
  Protein: TTHERM_00681830 (I7MB08) - Transmembrane protein, putative - Tetrahymena thermophila (strain SB210) - 8 TMS

1.A.17.6.9  Uncharacterized protein of 867 aas and 10 TMSs.
  Example: UP of Saprolegnia diclina
  Protein: SDRG_02403 (T0SCI3) - Uncharacterized protein - Saprolegnia diclina VS20 - 10 TMS

1.A.17.6.10  Uncharacterized protein of 707 aas and 10 TMSs
  Example: UP of Plasmodiophora brassicae
  Protein: CEO99155 - Plasmodiophora brassicae

Subfamily 1.A.17.7: The Calcium-permeable Stress-gated Cation Channel-like 2 (CSC-L2) Family

1.A.17.7.1  Uncharacterized protein of 836 aas and 12 TMSs.
  Example: UP of Giardia intestinalis (Giardia lamblia)
  Protein: V6TTF6 - Uncharacterized protein - Giardia intestinalis - 12 TMS

1.A.17.7.2  Uncharacterized protein of 637 aas and 8 TMSs.
  Example: UP of Spironucleus salmonicida
  Protein: V6LQJ0 - Transmembrane domain-containing protein - Spironucleus salmonicida - 9 TMS

1.A.17.7.3  Distant Anoctamin homologue of 718 aas and 14 TMSs in a 4 + 1+1+1+2+2+2+1 arramgement.
  Example: Anoctamin homologue of Spironucleus salmonicida
  Substrates: chloride
  Protein: V6LJH8 - Transmembrane domain-containing protein - Spironucleus salmonicida - 14 TMS

1.A.17.7.4  Uncharacterized Anoctamin homologue of 502 aas and 8 putative TMSs
  Example: UP of Spironucleus salmonicida
  Substrates: chloride
  Protein: V6LR63 - Transmembrane domain-containing protein - Spironucleus salmonicida - 8 TMS

1.A.17.7.5  Uncharacterized anoctamin homologue of 823 aas and 8 predicted TMSs in a 3 + 2 + 3 arrangement.
  Example: UP of Giardia intestinalis (Giardia lamblia)
  Substrates: chloride
  Protein: A8B7A1 - Uncharacterized protein - Giardia intestinalis (strain ATCC 50803 / WB clone C6) - 8 TMS